The AIG1 Lipid Hydrolase (AIG1) Family (TC 9.B.203)
===================================================

Transporter Classification Database family. Class 9: Incompletely Characterized Transport Systems; subclass 9.B: Putative transport proteins. 3 transport systems.

9.B.203.1.1  AIG1, a transmembrane threonine hydrolases of 245 aas and 6 TMSs is involved in bioactive lipid metabolism, specifically, hydrolysis of fatty acid esters of hydroxy fatty acids (Parsons et al. 2016). A possible function in transport has not been studied.
Example: AIG1 of Homo sapiens
Protein: AIG1 (Q9NVV5) - Androgen-induced gene 1 protein - Homo sapiens (Human) - 5 TMS - Membrane / Multi-pass membrane protein

9.B.203.1.2  Uncharacterized protein of 257 aas and 6 TMSs
Example: UP of Echinococcus granulosus (Hydatid tapeworm)
Protein: EGR_05575 (W6UES1) - Uncharacterized protein - Echinococcus granulosus (Hydatid tapeworm) - 6 TMS

9.B.203.1.3  Uncharacterized protein of 246 aas and 6 TMSs
Example: UP of Ajellomyces dermatitidis (Blastomyces dermatitidis)
Protein: C5GC38 - Integral membrane protein - Ajellomyces dermatitidis (strain ER-3 / ATCC MYA-2586) - 6 TMS